# Operon: Cytosine Transport Inactivation I (SMP0002138, PW002184)

Organism: Escherichia coli
Category: Signaling

## Regulation
Guanine inhibits (-) Promoter

## Metabolites
Guanine

## Summary
The cytosine transport operon genes constitutes a bicistronic operon with a unique promoter, regulated by hypoxanthine and guanine which repress the synthesis of both cytosine deaminase and cytosine transport protein.